Itgb1bp1 (MGI:MGI:1306802)
GO-CAM causal activity model. Organism: Mus musculus.

Annotated activities:
- Itgb1bp1 has integrin binding [GO_REF:0000008]
- Itgb1bp1 acts causally upstream of or within regulation of cell adhesion [GO_REF:0000008]
- Itgb1bp1 has protein binding [GO_REF:0000008]